pentylamine + NADP(+) + H2O = pentanal + NH4(+) + NADPH + H(+)
Rhea reaction RHEA:77067

Participants:
- pentylamine [pentan-1-aminium]: CHEBI:195516; formula C5H14N, charge 1; SMILES CCCCC[NH3+]
- NADP(+) [NADP(3−)]: CHEBI:58349; formula C21H25N7O17P3, charge -3; SMILES NC(=O)c1ccc[n+]([C@@H]2O[C@H](COP(=O)([O-])OP(=O)([O-])OC[C@H]3O[C@@H](n4cnc5c(N)ncnc54)[C@H](OP(=O)([O-])[O-])[C@@H]3O)[C@@H](O)[C@H]2O)c1
- H2O [water]: CHEBI:15377; formula H2O, charge 0; SMILES O
- pentanal: CHEBI:84069; formula C5H10O, charge 0; SMILES CCCCC=O
- NH4(+) [ammonium]: CHEBI:28938; formula H4N, charge 1; SMILES [NH4+]
- NADPH [NADPH(4−)]: CHEBI:57783; formula C21H26N7O17P3, charge -4; SMILES NC(=O)C1=CN([C@@H]2O[C@H](COP(=O)([O-])OP(=O)([O-])OC[C@H]3O[C@@H](n4cnc5c(N)ncnc54)[C@H](OP(=O)([O-])[O-])[C@@H]3O)[C@@H](O)[C@H]2O)C=CC1
- H(+) [hydron]: CHEBI:15378; formula H, charge 1; SMILES [H+]
Reaction SMILES (left to right): CCCCC[NH3+].NC(=O)C1=CC=C[N+]([C@@H]2O[C@H](COP(=O)([O-])OP(=O)([O-])OC[C@H]3O[C@@H](N4C=NC5=C4N=CN=C5N)[C@H](OP(=O)([O-])[O-])[C@@H]3O)[C@@H](O)[C@H]2O)=C1.[H]O[H]>>[H]C(=O)CCCC.[H][N+]([H])([H])[H].NC(=O)C1=CN([C@@H]2O[C@H](COP(=O)([O-])OP(=O)([O-])OC[C@H]3O[C@@H](N4C=NC5=C4N=CN=C5N)[C@H](OP(=O)([O-])[O-])[C@@H]3O)[C@@H](O)[C@H]2O)C=CC1.[H+]
Status: approved, chemically balanced.
Comment: Published in: Mayol, O., Bastard, K., Beloti, L., Frese, A., Turkenburg, J.P., Petit, J.L., Mariage, A., Debard, A., Pellouin, V., Perret, A., de Berardinis, V., Zaparucha, A., Grogan, G. and Vergne-Vaxelaire, C. A family of native amine dehydrogenases for the asymmetric reductive amination of ketones. Nature Catalysis 2 (2019) 324–333. DOI:10.1038/s41929-019-0249-z
